Class: nuclear hormone receptor

Ligands:
- Endogenous: 22R-hydroxycholesterol (agonist; pEC50 5.3; human; PMID 8878485)
- Endogenous: 24(S), 25-epoxycholesterol (agonist; pEC50 5.4-6.5; human; PMID 9874807, 9013544, 23292650)
- Endogenous: 24(S)-hydroxycholesterol (agonist; pEC50 5.4; human; PMID 9013544)
- Endogenous: 27-hydroxycholesterol (agonist; pEC50 7.1; human; PMID 11504730)
- AZ12260493 (agonist; pKi 8.1; human)
- GW3965 (agonist; pEC50 6.7; human; PMID 11985463)
- IMB-808 (agonist, partial agonist; pEC50 6.8; human; PMID 28087808)
- L-783483 (agonist; pKd 7.9; human; PMID 12072387)
- T0901317 (agonist; pEC50 7.3; human; PMID 11090131)
- acetyl-podocarpic dimer (agonist; pEC50 9.0; human; PMID 11790770)
- desmosterol (agonist; pKi 5.5; human; PMID 16857673)
- paxilline (agonist; pEC50 5.4; human; PMID 12893846)
- GSK2033 (antagonist; pIC50 7.0; human; PMID 20345102)
- SR9238 (antagonist, inverse agonist; pIC50 6.7; mouse; PMID 23237488)

Rank order of potency: 20S-hydroxycholesterol, 22R-hydroxycholesterol, 24(S)-hydroxycholesterol > 25-hydroxycholesterol, 27-hydroxycholesterol (Human)

Target: Liver X receptor-α
Family: 1H. Liver X receptor-like receptors
Genes: human NR1H3; mouse Nr1h3; rat Nr1h3